Candidate Homo sapiens genes, from OCR of the figure and alias matching: FADS2, BDNF, IL6, TNF

Caption: Schematic of the influence of curcumin on mammalian DHA synthesis pathway and its neuroprotective effect [61]. ALA: alpha-linolenic acid; DPA: docosapentaenoic acid; FADS2: fatty acid desaturase 2; Elov: elongase; BDNF: Brain-derived neurotrophic factor; TrkB: tropomyosin receptor kinase B; NF-κB: nuclear factor-kappa B; IL-6: interleukin-6; TNF: tumor necrosis factor; and iNOS: inducible nitric oxide synthase
Paper: Combination Therapy for Sustainable Fish Oil Products: Improving Cognitive Function with n-3 PUFA and Natural Ingredients. Anthony Arsecularatne, et al. Biomedicines. 2024 Jun;12(6). PMC11201817, F2
Pathway figure: The influence of curcumin on mammalian DHA synthesis pathway and its neuroprotective effect [61]
